U2SURP
Organism: Homo sapiens
Identifier: O15042
Protein name: U2 snRNP-associated SURP motif-containing protein

Regulation collected from pathway and interaction resources:
AR (Androgen receptor) regulates transcription of U2SURP [HTRIdb; PMID 20610535]
MYC (Myc proto-oncogene protein) induces transcription of U2SURP [HTRI, HTRIdb, DoRothEA confidence D; PMID 12747840]
Binding partners, no direction known: RBM17 [HINT, IntAct; PMID 33961781, 35271311, 22365833]

Intercellular roles and location: intracellular